MNXR151265: reaction in the MetaNetX namespace

Reaction: a reduced ferredoxin [iron-sulfur] cluster = an oxidized ferredoxin [iron-sulfur] cluster + e(-)
Not balanced or not checked.
Compounds:
- a reduced ferredoxin [iron-sulfur] cluster (MNXM169; metacycM:Reduced-ferredoxins), Fe2S2*8, charge 1, SMILES [*][*][Fe+2]1([*][*])[S-2][Fe+3]([*][*])([*][*])[S-2]1
- an oxidized ferredoxin [iron-sulfur] cluster (MNXM178; metacycM:Oxidized-ferredoxins), Fe2S2*8, charge 2, SMILES [*][*][Fe+3]1([*][*])[S-2][Fe+3]([*][*])([*][*])[S-2]1
- e(-) (MNXM861; chebi:10545)

The same reaction in each source database:
- MetaCyc RXN-17742: an oxidized ferredoxin [iron-sulfur] cluster + E- => a reduced ferredoxin [iron-sulfur] cluster
- MetaCyc RXN2DNV-50: an oxidized ferredoxin [iron-sulfur] cluster + E- => a reduced ferredoxin [iron-sulfur] cluster
